Possible Homo sapiens genes, matched automatically to the figure's text: CYP2C9

Caption: Proposed metabolic pathway of dexloxiglumide
Paper: Effect of azole antifungals ketoconazole and fluconazole on the pharmacokinetics of dexloxiglumide. Abhijeet S Jakate, et al. Br J Clin Pharmacol. 2005 Nov;60(5):498-507. PMC1884936, F1
Pathway figure: Proposed metabolic pathway of dexloxiglumide
